# skr-2, Protein SKR-2 (Caenorhabditis elegans)

Lipid-related gene in the LIPID MAPS Proteome Database (LMP008106). Gene ID 172773. UniProt G5EDD8.

Synonyms: CELE_F46A9.4
GO process: embryo development ending in birth or egg hatching (IMP); establishment of mitotic spindle orientation (IMP); negative regulation of cell proliferation (IMP); regulation of meiotic cell cycle (IMP); ubiquitin-dependent protein catabolic process (IEA)
GO component: SCF ubiquitin ligase complex (IPI)
Domains: BTB/POZ_fold; E3_ubiquit_lig_SCF_Skp; Skp1_comp; Skp1_comp_POZ; Skp1_comp_dimer